NAD(+) biosynthesis in Anopheles gambiae (African malaria mosquito)

Class: Cofactor biosynthesis

Sub-pathway: quinolinate from L-kynurenine
Step 1 of 3: Kynurenine 3-monooxygenase, gene kh, UniProt Q7Q6A7, EC 1.14.13.9
  L-kynurenine + NADPH + O2 + H(+) = 3-hydroxy-L-kynurenine + NADP(+) + H2O [RHEA:20545]
  Cofactors: FAD
  Location: Mitochondrion. Membrane; Multi-pass membrane protein
  Function: Catalyzes the hydroxylation of L-kynurenine (L-Kyn) to form 3-hydroxy-L-kynurenine (L-3OHKyn) (By similarity). 3-hydroxy-L-kynurenine is an essential precursor for the ommochrome pigment biosynthesis pathway involved in eye color (By similarity). Probably not involved in the synthesis of quinolinic acid (By similarity).
  Evidence for the pathway: by sequence model
